Streptomycin biosynthesis - Dolosigranulum pigrum in Dolosigranulum pigrum
Subsystem of iDPM21RW: Model of Dolosigranulum pigrum 83VPs KB5 (BioModels MODEL2012220003), a genome-scale metabolic model of Dolosigranulum pigrum. It holds 3 reactions and 5 genes.

1. Hexokinase (D-glucose:ATP), EC 2.7.1.1, 2.7.1.2
   ATP + D-Glucose => ADP + D-Glucose 6-phosphate + H+  (cytosol)
   Genes: WP_111949162.1 or WP_112767945.1 or WP_143333737.1

2. Phosphoglucomutase, EC 5.4.2.5, 5.4.2.8, 5.4.2.2
   D-Glucose 1-phosphate <=> D-Glucose 6-phosphate  (cytosol)
   Genes: WP_004636952.1

3. Inositol 2-dehydrogenase, EC 1.1.1.18
   Myo-Inositol + NAD+ => H+ + NADH + 2-Inosose  (cytosol)
   Genes: WP_143333912.1